One subsystem of OptFlux repository model iMH805_775, a genome-scale metabolic model of Saccharomyces cerevisiae: 11 reactions.

reaction | equation | compartment | EC | gene rule | PMID
fructose-bisphosphatase | D-Fructose 1,6-bisphosphate + H2O <-> D-Fructose 6-phosphate + Phosphate | cytoplasm | 3.1.3.11 | - | -
Isocitrate lyase | Isocitrate <-> Glyoxylate + Succinate | cytoplasm | 4.1.3.1 | - | -
malate synthase | Acetyl-CoA + Glyoxylate + H2O <-> Coenzyme A + H+ + L-Malate | peroxisome | 2.3.3.9 | - | 11846793
2-methylcitrate synthase | H2O + Oxaloacetate + Propanoyl-CoA <-> 2-Methylcitrate + Coenzyme A + H+ | mitochondrion | 2.3.3.1 | - | 16332871
aconitase, mitochondrial | 2-Methylcitrate <-> methylisocitrate | mitochondrion | - | - | 16332871
methylisocitrate lyase | methylisocitrate <-> Pyruvate + Succinate | mitochondrion | 4.1.3.30 | - | 16332871
malic enzyme (NAD), mitochondrial | L-Malate + Nicotinamide adenine dinucleotide <-> CO2 + Nicotinamide adenine dinucleotide - reduced + Pyruvate | mitochondrion | 1.1.1.38 | - | -
malic enzyme (NADP), mitochondrial | L-Malate + Nicotinamide adenine dinucleotide phosphate <-> CO2 + Nicotinamide adenine dinucleotide phosphate - reduced + Pyruvate | mitochondrion | 1.1.1.38 | - | -
pyruvate carboxylase | ATP + Bicarbonate + Pyruvate <-> ADP + H+ + Oxaloacetate + Phosphate | cytoplasm | 6.4.1.1 | - | -
phosphoenolpyruvate carboxykinase | ATP + Oxaloacetate <-> ADP + CO2 + Phosphoenolpyruvate | cytoplasm | 4.1.1.49 | - | -
pyruvate carboxylase | ATP + Bicarbonate + Pyruvate <-> ADP + H+ + Oxaloacetate + Phosphate | cytoplasm | 6.4.1.1 | - | -

Subsystem: Anaplerotic reactions